Organism: Homo sapiens
Source: CORUM
Cell line: HEK293 cells
Purification: coimmunoprecipitation
Reference: PMID 14626446

Subunits (2):
- C1QBP (complement C1q binding protein): Complement component 1 Q subcomponent-binding protein, mitochondrial
- ADRA1B (adrenoceptor alpha 1B): Alpha-1B adrenergic receptor

Complex: ADRA1B-C1QBP complex
The study suggest that gC1qR (C1QBP) interacts specifically with alpha1B- and alpha1D-, but not alpha1A-adrenergic receptors, and this interaction depends on the presence of an intact C-tail (PMID: 14626446).
Functions: G protein-coupled receptor signaling pathway; adrenergic receptor signaling pathway
